MNXR205774: reaction in the MetaNetX namespace

Reaction: tetracosapentaenoic acid, n-6 (MNXM1560767) [side 1] = tetracosapentaenoic acid, n-6 (MNXM1560767) [side 2]
Mass and charge balanced. Transport between compartments.
Compounds:
- tetracosapentaenoic acid, n-6 (MNXM1560767; vmhM:tetpent6), C24H37O2, charge -1, SMILES CCCCCC=CCC=CCC=CCC=CCC=CCCCCC(=O)[O-]

The same reaction in each source database:
- VMH HMR_9746: tetracosapentaenoic acid, n-6 [lysosome] => tetracosapentaenoic acid, n-6 [cytosol]
- VMH TETPENT6t: tetracosapentaenoic acid, n-6 [extracellular] => tetracosapentaenoic acid, n-6 [cytosol]
